Pathway figure: N‐myc downstream‐regulated gene 2 (NDRG2) is a key regulator of cellular stress responses
Paper: Pathophysiological significance of N‐myc downstream‐regulated gene 2 in cancer development through protein phosphatase 2A phosphorylation regulation. Kazuhiro Morishita, et al. Cancer Sci. 2021 Jan;112(1):22-30. PMC7780046, F1
Text mining of the figure suggests these Homo sapiens genes: PTEN, NDRG2, PRMT5

Caption: N‐myc downstream‐regulated gene 2 (NDRG2) is a key regulator of cellular stress responses. NDRG2 maintains cellular homeostasis by regulating multiple biological processes in response to genotoxic stress that involves p53, hypoxic stress mediated by hypoxia‐inducible factor 1‐alpha (HIF‐1α), hyperthermia mediated by AKT signaling, inflammation mediated by the NF‐κB signaling pathway, and anabolic stress mediated by estrogen‐related receptor‐alpha (ERR‐α). Under stress conditions, cells may activate signaling pathways such as AKT or gene transcription to promote stress‐defense responses including apoptosis, the immune response, inflammation, or metabolic regulation, and these cellular responses can be terminated by the dephosphorylation of important signaling molecules such as phosphatase and tensin homolog deleted on chromosome 10 (PTEN), NF‐κB‐inducing kinase (NIK) or others by the NDRG2‐protein phosphatase 2A (PP2A) complex as a negative feedback loop
